Pathway figure: Glucose availability and glycolytic metabolism dictate glycosphingolipid levels
Paper: Glucose availability and glycolytic metabolism dictate glycosphingolipid levels. Morgan Stathem, et al. J Cell Biochem. ;116(1):67-80. PMC4229434, F9

Caption: Certain leukemia cells take up elevated levels of glucose, leading to increased flux through glycolysis and into the pentose phosphate pathway, glycogen synthesis, nucleotide biosynthesis and the TCA cycle. We hypothesize that increased flux into these pathways leads to the production of he rate-limiting substrates necessary for glycosphingolipid formation, namely, fatty acyl CoA, UDP-glucose, and NADPH. Inhibitors used in the present study are shown in red and enzymes overexpressed in the FL5.12 cell line are highlighted in yellow.
